Reaction: 2-dehydro-D-gluconate:acceptor 2-oxidoreductase
KEGG reaction R07153

Equation
2-Keto-D-gluconic acid + Acceptor <=> 2,5-Didehydro-D-gluconate + Reduced acceptor

Compounds
- Acceptor (C00028)
- Reduced acceptor (C00030)
- 2,5-Didehydro-D-gluconate (C02780, C6H8O7)
- 2-Keto-D-gluconic acid (C06473, C6H10O7)

Substrate-product pairs
- 2,5-Didehydro-D-gluconate / 2-Keto-D-gluconic acid (RC00089)

Enzymes
- dehydrogluconate dehydrogenase (EC 1.1.99.4)

Cross-references
- RHEA: 12371
